Type: peptide, approved drug

Targets:
1. death receptor 4 [TNFRSF10A] (agonist; human; PMID 38441805)
2. death receptor 5 [TNFRSF10B] (agonist; human; PMID 38441805)

Ligand: aponermin